Ligand: Il22b
Organism: Mus musculus
Protein name: Interleukin-22b

Receptors in cell-cell communication lists:
Il10ra (Interleukin-10 receptor subunit alpha): listed by OmniPath ligrecextra; stimulation; PMID 58985, 10875937
Il21r (Interleukin-21 receptor): listed by OmniPath ligrecextra; PMID 15546387
Il22ra1 (Interleukin-22 receptor subunit alpha-1): listed by OmniPath ligrecextra; stimulation; PMID 20462497, 12941475, 12513909, 11035029, 18599299, 10875937, 18675809, 11035, 15120653, 58985, 29608910
Il22ra2 (Interleukin-22 receptor subunit alpha-2): listed by OmniPath ligrecextra; inhibition; PMID 11390453, 15120653, 18599299, 19193995, 19285080, 15032600, 11481447
Q8VHM7: listed by OmniPath ligrecextra; stimulation; PMID 10875937, 20462497, 12513909, 18509351, 17208301, 23331499, 29608910, 15120653